Relations of Homo sapiens MIR323B in Comparative Toxicogenomics Database, through Pathway Commons

MIR323B is affected by 17beta-estradiol [PMID 22113133]; benzo[a]pyrene [PMID 27901495]; cisplatin [PMID 21274007]; hydrogen peroxide [PMID 26339600]; methylisothiazolinone [PMID 31629900]; sodium arsenite [PMID 34032870].